MNXR155489: Diacylglycerol acylhydrolase (20:5(5Z,8Z,11Z,14Z,17Z)/20:4(5Z,8Z,11Z,14Z))

Reaction: 1,2-Diacyl-sn-glycerol(20:5(5Z,8Z,11Z,14Z,17Z)/20:4(5Z,8Z,11Z,14Z)) + H2O = 1-acylglycerol (20:5(5Z,8Z,11Z,14Z,17Z)) + (5Z,8Z,11Z,14Z)-eicosatetraenoate
Not balanced or not checked.
Compounds:
- 1,2-Diacyl-sn-glycerol(20:5(5Z,8Z,11Z,14Z,17Z)/20:4(5Z,8Z,11Z,14Z)) (MNXM1091573; biggM:12dgr205n3204n6)
- H2O (WATER; mnx:WATER), H2O, charge 0, SMILES [H]O[H]
- 1-acylglycerol (20:5(5Z,8Z,11Z,14Z,17Z)) (MNXM1093336; biggM:mag205n3)
- (5Z,8Z,11Z,14Z)-eicosatetraenoate (MNXM1107770; chebi:32395), C20H31O2, charge -1, SMILES CCCCC/C=C\C/C=C\C/C=C\C/C=C\CCCC(=O)[O-]

The same reaction in each source database:
- BiGG DAGAH_EPA_ARA_c (Diacylglycerol acylhydrolase (20:5(5Z,8Z,11Z,14Z,17Z)/20:4(5Z,8Z,11Z,14Z))): H+ + Arachidonic acid + 1-acylglycerol (20:5(5Z,8Z,11Z,14Z,17Z)) = H2O H2O + 1,2-Diacyl-sn-glycerol(20:5(5Z,8Z,11Z,14Z,17Z)/20:4(5Z,8Z,11Z,14Z))
